Folylpolyglutamate synthase, mitochondrial (gene FPGS, UniProt A6H751, BMDBP00169)

Organism: Bos taurus
Type: enzyme
EC: 6.3.2.17
General function: Coenzyme transport and metabolism
Specific function: Catalyzes conversion of folates to polyglutamate derivatives allowing concentration of folate compounds in the cell and the intracellular retention of these cofactors, which are important substrates for most of the folate-dependent enzymes that are involved in one-carbon transfer reactions involved in purine, pyrimidine and amino acid synthesis.

Reactions:
Tetrahydrofolic acid + L-Glutamic acid + Adenosine triphosphate => Tetrahydrofolyl-[Glu](2) + ADP + Hydrogen phosphate
Tetrahydrofolyl-[Glu](2) + Adenosine triphosphate + L-Glutamic acid => Tetrahydrofolyl-[Glu](n) + ADP + Hydrogen phosphate

Pathways:
Cofactor biosynthesis; Folate Metabolism (SMP0087196); Tetrahydrofolylpolyglutamate biosynthesis

Associated metabolites:
L-Glutamic acid; ADP; Phosphate